Oliveira2022 - GSM Model of the Xylella fastidiosa’s_iMS508 (BioModels MODEL2205020002): Transporters pathway (part 2 of 2)
Organism: Xylella fastidiosa
243 reactions and 36 genes.

127. CO2(perip)<=>CO2(cytop)
   CO2 [periplasmic] ⇌ CO2 [cytoplasmic]

128. 1.0L-Allothreonine(perip)+1.0H+(perip)=>1.0L-Allothreonine(cytop)+1.0H+(cytop)
   H+ [periplasmic] + L-Allothreonine [periplasmic] → L-Allothreonine [cytoplasmic] + H+ [cytoplasmic]
   Genes: B9J09_RS03875 or B9J09_RS03880 or B9J09_RS01795

129. L-Tryptophan(extr)<=>L-Tryptophan(perip)
   L-Tryptophan [extracellular] ⇌ L-Tryptophan [periplasmic]

130. 1.0L-Tryptophan(perip)=>1.0L-Tryptophan(cytop)
   L-Tryptophan [periplasmic] → L-Tryptophan [cytoplasmic]
   Genes: B9J09_RS03640

131. 1.0L-Tryptophan(perip)+1.0H+(perip)=>1.0H+(cytop)+1.0L-Tryptophan(cytop)
   H+ [periplasmic] + L-Tryptophan [periplasmic] → L-Tryptophan [cytoplasmic] + H+ [cytoplasmic]
   Genes: B9J09_RS03875 or B9J09_RS03880 or B9J09_RS01795

132. 1.0Diphosphate(cytop)=>1.0Diphosphate(perip)
   Diphosphate [cytoplasmic] → Diphosphate [periplasmic]
   Genes: B9J09_RS08380

133. 1.0Deoxyribose(cytop)<=>1.0Deoxyribose(perip)
   Deoxyribose [cytoplasmic] ⇌ Deoxyribose [periplasmic]
   Genes: B9J09_RS03580

134. L-Proline(extr)<=>L-Proline(perip)
   L-Proline [extracellular] ⇌ L-Proline [periplasmic]

135. 1.0L-Proline(perip)=>1.0L-Proline(cytop)
   L-Proline [periplasmic] → L-Proline [cytoplasmic]
   Genes: B9J09_RS03640

136. 1.0L-Proline(perip)+1.0H+(perip)=>1.0L-Proline(cytop)+1.0H+(cytop)
   L-Proline [periplasmic] + H+ [periplasmic] → L-Proline [cytoplasmic] + H+ [cytoplasmic]
   Genes: B9J09_RS03875 or B9J09_RS03880 or B9J09_RS01795

137. 1.04-Carboxy-2-hydroxy-6-methoxy-6-oxohexa-2,4-dienoate(perip)+1.0H+(perip)=>1.04-Carboxy-2-hydroxy-6-methoxy-6-oxohexa-2,4-dienoate(cytop)+1.0H+(cytop)
   4-Carboxy-2-hydroxy-6-methoxy-6-oxohexa-2,4-dienoate [periplasmic] + H+ [periplasmic] → 4-Carboxy-2-hydroxy-6-methoxy-6-oxohexa-2,4-dienoate [cytoplasmic] + H+ [cytoplasmic]
   Genes: B9J09_RS00360

138. 1.0Hexadecanoicacid(perip)+1.0CoA(cytop)+1.0ATP(cytop)=>1.0Diphosphate(cytop)+1.0Palmitoyl-CoA(cytop)+1.0AMP(cytop)
   Hexadecanoic acid [periplasmic] + CoA [cytoplasmic] + ATP [cytoplasmic] → Diphosphate [cytoplasmic] + Palmitoyl-CoA [cytoplasmic] + AMP [cytoplasmic]
   Genes: B9J09_RS01275

139. 1.0H2O(cytop)+1.0ATP(cytop)+1.03-Deoxy-D-manno-octulosonyl-lipidIV(A)(cytop)=>1.03-Deoxy-D-manno-octulosonyl-lipidIV(A)(perip)+1.0ADP(cytop)+1.0Orthophosphate(cytop)
   3-Deoxy-D-manno-octulosonyl-lipid IV(A) [cytoplasmic] + ATP [cytoplasmic] + H2O [cytoplasmic] → 3-Deoxy-D-manno-octulosonyl-lipid IV(A) [periplasmic] + ADP [cytoplasmic] + Orthophosphate [cytoplasmic]
   Genes: B9J09_RS09250 or B9J09_RS11025

140. 1.0N-Acetyl-L-aspartate(perip)+1.0H+(perip)=>1.0H+(cytop)+1.0N-Acetyl-L-aspartate(cytop)
   N-Acetyl-L-aspartate [periplasmic] + H+ [periplasmic] → N-Acetyl-L-aspartate [cytoplasmic] + H+ [cytoplasmic]
   Genes: B9J09_RS03875 or B9J09_RS03880 or B9J09_RS01795

141. 1.0N-Acetylmuramate(cytop)<=>1.0N-Acetylmuramate(perip)
   N-Acetylmuramate [cytoplasmic] ⇌ N-Acetylmuramate [periplasmic]
   Genes: B9J09_RS03580

142. 1.0H2O(cytop)+1.0ATP(cytop)+1.0Orthophosphate(perip)=>1.0ADP(cytop)+2.0Orthophosphate(cytop)
   Orthophosphate [periplasmic] + ATP [cytoplasmic] + H2O [cytoplasmic] → ADP [cytoplasmic] + 2 Orthophosphate [cytoplasmic]
   Genes: B9J09_RS04160 and B9J09_RS04175 and B9J09_RS04165 and B9J09_RS04170

143. 1.0LL-2,6-Diaminoheptanedioate(perip)+1.0H+(perip)=>1.0LL-2,6-Diaminoheptanedioate(cytop)+1.0H+(cytop)
   LL-2,6-Diaminoheptanedioate [periplasmic] + H+ [periplasmic] → LL-2,6-Diaminoheptanedioate [cytoplasmic] + H+ [cytoplasmic]
   Genes: B9J09_RS03875 or B9J09_RS03880 or B9J09_RS01795

144. Sulfate(extr)<=>Sulfate(perip)
   Sulfate [extracellular] ⇌ Sulfate [periplasmic]

145. 1.0Sulfate(perip)+1.0H+(perip)=>1.0H+(cytop)+1.0Sulfate(cytop)
   Sulfate [periplasmic] + H+ [periplasmic] → H+ [cytoplasmic] + Sulfate [cytoplasmic]
   Genes: B9J09_RS10540 or B9J09_RS10115

146. 1.0Sulfate(cytop)=>1.0Sulfate(perip)
   Sulfate [cytoplasmic] → Sulfate [periplasmic]
   Genes: B9J09_RS08380

147. 1.0Sulfate(cytop)<=>1.0Sulfate(perip)
   Sulfate [cytoplasmic] ⇌ Sulfate [periplasmic]
   Genes: B9J09_RS03305

148. 1.0N-Acetyl-D-glucosamine(perip)+ATP(cytop)=>1.0N-Acetyl-D-glucosamine6-phosphate(cytop)+ADP(cytop)
   N-Acetyl-D-glucosamine [periplasmic] + ATP [cytoplasmic] → ADP [cytoplasmic] + N-Acetyl-D-glucosamine 6-phosphate [cytoplasmic]

149. H2O(perip)<=>H2O(cytop)
   H2O [periplasmic] ⇌ H2O [cytoplasmic]

150. Nitrite(extr)<=>Nitrite(perip)
   Nitrite [extracellular] ⇌ Nitrite [periplasmic]

151. 1.0Nitrite(cytop)<=>1.0Nitrite(perip)
   Nitrite [cytoplasmic] ⇌ Nitrite [periplasmic]
   Genes: B9J09_RS03305

152. 1.0Nitrite(perip)+1.0H+(perip)=>1.0Nitrite(cytop)+1.0H+(cytop)
   Nitrite [periplasmic] + H+ [periplasmic] → H+ [cytoplasmic] + Nitrite [cytoplasmic]
   Genes: B9J09_RS10540

153. 1.0Nitrite(cytop)=>1.0Nitrite(perip)
   Nitrite [cytoplasmic] → Nitrite [periplasmic]
   Genes: B9J09_RS08380

154. 1.0N-Acetyl-alpha-D-glucosamine1-phosphate(cytop)<=>1.0N-Acetyl-alpha-D-glucosamine1-phosphate(perip)
   N-Acetyl-alpha-D-glucosamine 1-phosphate [cytoplasmic] ⇌ N-Acetyl-alpha-D-glucosamine 1-phosphate [periplasmic]
   Genes: B9J09_RS03580

155. Chitbiose(extr)<=>Chitibiose(perip)
   Chitobiose [extracellular] ⇌ Chitobiose [periplasmic]

156. 1.0H2O(cytop)+1.0Phosphatidylserine(cytop)+1.0ATP(cytop)=>1.0Phosphatidylserine(perip)+1.0ADP(cytop)+1.0Orthophosphate(cytop)
   Phosphatidylserine [cytoplasmic] + ATP [cytoplasmic] + H2O [cytoplasmic] → ADP [cytoplasmic] + Orthophosphate [cytoplasmic] + Phosphatidylserine [periplasmic]
   Genes: B9J09_RS09250 or B9J09_RS11025

157. HCO3-(extr)<=>HCO3-(perip)
   HCO3- [extracellular] ⇌ HCO3- [periplasmic]

158. 1.0HCO3-(perip)+1.0H+(perip)=>1.0HCO3-(cytop)+1.0H+(cytop)
   HCO3- [periplasmic] + H+ [periplasmic] → HCO3- [cytoplasmic] + H+ [cytoplasmic]
   Genes: B9J09_RS10540

159. 1.0HCO3-(cytop)=>1.0HCO3-(perip)
   HCO3- [cytoplasmic] → HCO3- [periplasmic]
   Genes: B9J09_RS08380

160. 1.0HCO3-(cytop)<=>1.0HCO3-(perip)
   HCO3- [cytoplasmic] ⇌ HCO3- [periplasmic]
   Genes: B9J09_RS03305

161. D-Ribose(extr)<=>D-Ribose(perip)
   D-Ribose [extracellular] ⇌ D-Ribose [periplasmic]

162. 1.0D-Ribose(cytop)<=>1.0D-Ribose(perip)
   D-Ribose [cytoplasmic] ⇌ D-Ribose [periplasmic]
   Genes: B9J09_RS03580

163. 1.0H+(perip)+1.0N-Acetylornithine(perip)=>1.0H+(cytop)+1.0N-Acetylornithine(cytop)
   N-Acetylornithine [periplasmic] + H+ [periplasmic] → N-Acetylornithine [cytoplasmic] + H+ [cytoplasmic]
   Genes: B9J09_RS03875 or B9J09_RS03880 or B9J09_RS01795

164. 1.0N-Acetyl-L-citrulline(perip)+1.0H+(perip)=>1.0N-Acetyl-L-citrulline(cytop)+1.0H+(cytop)
   H+ [periplasmic] + N-Acetyl-L-citrulline [periplasmic] → N-Acetyl-L-citrulline [cytoplasmic] + H+ [cytoplasmic]
   Genes: B9J09_RS03875 or B9J09_RS03880 or B9J09_RS01795

165. L-Asparagine(extr)<=>L-Asparagine(perip)
   L-Asparagine [extracellular] ⇌ L-Asparagine [periplasmic]

166. 1.0L-Asparagine(perip)=>1.0L-Asparagine(cytop)
   L-Asparagine [periplasmic] → L-Asparagine [cytoplasmic]
   Genes: B9J09_RS03640

167. 1.0L-Asparagine(perip)+1.0H+(perip)=>1.0L-Asparagine(cytop)+1.0H+(cytop)
   L-Asparagine [periplasmic] + H+ [periplasmic] → L-Asparagine [cytoplasmic] + H+ [cytoplasmic]
   Genes: B9J09_RS03875 or B9J09_RS03880 or B9J09_RS01795

168. L-Aspartate(extr)<=>L-Aspartate(perip)
   L-Aspartate [extracellular] ⇌ L-Aspartate [periplasmic]

169. 1.0L-Aspartate(perip)+1.0H+(perip)=>1.0L-Aspartate(cytop)+1.0H+(cytop)
   H+ [periplasmic] + L-Aspartate [periplasmic] → L-Aspartate [cytoplasmic] + H+ [cytoplasmic]
   Genes: B9J09_RS00360 or B9J09_RS03875 or B9J09_RS03880 or B9J09_RS01795

170. 1.0L-Aspartate(perip)+4.0H+(perip)=>1.0L-Aspartate(cytop)+4.0H+(cytop)
   4 H+ [periplasmic] + L-Aspartate [periplasmic] → L-Aspartate [cytoplasmic] + 4 H+ [cytoplasmic]
   Genes: B9J09_RS04980 or B9J09_RS02560

171. 1.0L-Aspartate(perip)=>1.0L-Aspartate(cytop)
   L-Aspartate [periplasmic] → L-Aspartate [cytoplasmic]
   Genes: B9J09_RS03640

172. Succinate(extr)<=>Succinate(perip)
   Succinate [extracellular] ⇌ Succinate [periplasmic]

173. 1.0Succinate(perip)+1.0H+(perip)=>1.0H+(cytop)+1.0Succinate(cytop)
   Succinate [periplasmic] + H+ [periplasmic] → Succinate [cytoplasmic] + H+ [cytoplasmic]
   Genes: B9J09_RS00360

174. H+(perip)=>H+(extr)
   H+ [periplasmic] → H+ [extracellular]

175. 1.0H2O(cytop)+1.0ATP(cytop)+1.0Phosphatidate(cytop)=>1.0ADP(cytop)+1.0Orthophosphate(cytop)+1.0Phosphatidate(perip)
   Phosphatidate [cytoplasmic] + ATP [cytoplasmic] + H2O [cytoplasmic] → ADP [cytoplasmic] + Orthophosphate [cytoplasmic] + Phosphatidate [periplasmic]
   Genes: B9J09_RS09250 or B9J09_RS11025

176. 1.0(4R)-4-Hydroxy-2-oxoglutarate(perip)+1.0H+(perip)=>1.0(4R)-4-Hydroxy-2-oxoglutarate(cytop)+1.0H+(cytop)
   H+ [periplasmic] + (4R)-4-Hydroxy-2-oxoglutarate [periplasmic] → (4R)-4-Hydroxy-2-oxoglutarate [cytoplasmic] + H+ [cytoplasmic]
   Genes: B9J09_RS00360

177. L-Arginine(extr)<=>L-Arginine(perip)
   L-Arginine [extracellular] ⇌ L-Arginine [periplasmic]

178. 1.0L-Arginine(perip)+1.0H+(perip)=>1.0L-Arginine(cytop)+1.0H+(cytop)
   L-Arginine [periplasmic] + H+ [periplasmic] → L-Arginine [cytoplasmic] + H+ [cytoplasmic]
   Genes: B9J09_RS03875 or B9J09_RS03880 or B9J09_RS01795

179. 1.0L-Arginine(perip)=>1.0L-Arginine(cytop)
   L-Arginine [periplasmic] → L-Arginine [cytoplasmic]
   Genes: B9J09_RS03640

180. 1.0S-Adenosyl-L-homocysteine(perip)+1.0H+(perip)=>1.0S-Adenosyl-L-homocysteine(cytop)+1.0H+(cytop)
   H+ [periplasmic] + S-Adenosyl-L-homocysteine [periplasmic] → S-Adenosyl-L-homocysteine [cytoplasmic] + H+ [cytoplasmic]
   Genes: B9J09_RS03875 or B9J09_RS03880 or B9J09_RS01795

181. 1.0Carbamate(perip)+1.0H+(perip)=>1.0Carbamate(cytop)+1.0H+(cytop)
   Carbamate [periplasmic] + H+ [periplasmic] → Carbamate [cytoplasmic] + H+ [cytoplasmic]
   Genes: B9J09_RS03875 or B9J09_RS03880 or B9J09_RS01795

182. 1.0Diphosphate(perip)+1.0H+(perip)=>1.0Diphosphate(cytop)+1.0H+(cytop)
   H+ [periplasmic] + Diphosphate [periplasmic] → Diphosphate [cytoplasmic] + H+ [cytoplasmic]
   Genes: B9J09_RS10540

183. 1.0Fe3+(cytop)=>1.0Fe3+(perip)
   Fe3+ [cytoplasmic] → Fe3+ [periplasmic]
   Genes: B9J09_RS08380

184. LesA(cytop)+422ATP(cytop)+422H2O(cytop)=>LesA(perip)+422ADP(cytop)+422Orthosphosphate(cytop)
   422 ATP [cytoplasmic] + 422 H2O [cytoplasmic] + LesA [cytoplasmic] → 422 ADP [cytoplasmic] + 422 Orthophosphate [cytoplasmic] + LesA [periplasmic]

185. LesA(perip)+422ATP(cytop)+422H2O(cytop)=>LesA(extr)+422ADP(cytop)+422Orthosphosphate(cytop)
   422 ATP [cytoplasmic] + 422 H2O [cytoplasmic] + LesA [periplasmic] → 422 ADP [cytoplasmic] + LesA [extracellular] + 422 Orthophosphate [cytoplasmic]

186. 1.0N-Carbamoyl-L-aspartate(perip)+1.0H+(perip)=>1.0N-Carbamoyl-L-aspartate(cytop)+1.0H+(cytop)
   N-Carbamoyl-L-aspartate [periplasmic] + H+ [periplasmic] → N-Carbamoyl-L-aspartate [cytoplasmic] + H+ [cytoplasmic]
   Genes: B9J09_RS03875 or B9J09_RS03880 or B9J09_RS01795

187. Nitrate(extr)<=>Nitrate(perip)
   Nitrate [extracellular] ⇌ Nitrate [periplasmic]

188. 1.0Nitrate(perip)+1.0H+(perip)=>1.0Nitrate(cytop)+1.0H+(cytop)
   Nitrate [periplasmic] + H+ [periplasmic] → Nitrate [cytoplasmic] + H+ [cytoplasmic]
   Genes: B9J09_RS10540

189. 1.0Nitrate(cytop)<=>1.0Nitrate(perip)
   Nitrate [cytoplasmic] ⇌ Nitrate [periplasmic]
   Genes: B9J09_RS03305

190. 1.0Nitrate(cytop)=>1.0Nitrate(perip)
   Nitrate [cytoplasmic] → Nitrate [periplasmic]
   Genes: B9J09_RS08380

191. L-Leucine(extr)<=>L-Leucine(perip)
   L-Leucine [extracellular] ⇌ L-Leucine [periplasmic]

192. 1.0L-Leucine(perip)=>1.0L-Leucine(cytop)
   L-Leucine [periplasmic] → L-Leucine [cytoplasmic]
   Genes: B9J09_RS03640

193. 1.0L-Leucine(perip)+1.0H+(perip)=>1.0L-Leucine(cytop)+1.0H+(cytop)
   L-Leucine [periplasmic] + H+ [periplasmic] → L-Leucine [cytoplasmic] + H+ [cytoplasmic]
   Genes: B9J09_RS03875 or B9J09_RS03880 or B9J09_RS01795

194. CO2(extr)<=>CO2(perip)
   CO2 [extracellular] ⇌ CO2 [periplasmic]

195. 1.0Orthophosphate(perip)+1.0H+(perip)=>1.0H+(cytop)+1.0Orthophosphate(cytop)
   Orthophosphate [periplasmic] + H+ [periplasmic] → Orthophosphate [cytoplasmic] + H+ [cytoplasmic]
   Genes: B9J09_RS10540

196. D-Mannose(extr)<=>D-Mannose(perip)
   D-Mannose [extracellular] ⇌ D-Mannose [periplasmic]

197. 1.0D-Mannose(perip)<=>1.0D-Mannose(cytop)
   D-Mannose [periplasmic] ⇌ D-Mannose [cytoplasmic]
   Genes: B9J09_RS03580

198. 1.0meso-2,6-Diaminoheptanedioate(perip)+1.0H+(perip)=>1.0meso-2,6-Diaminoheptanedioate(cytop)+1.0H+(cytop)
   H+ [periplasmic] + meso-2,6-Diaminoheptanedioate [periplasmic] → meso-2,6-Diaminoheptanedioate [cytoplasmic] + H+ [cytoplasmic]
   Genes: B9J09_RS03875 or B9J09_RS03880 or B9J09_RS01795

199. L-Tyrosine(extr)<=>L-Tyrosine(perip)
   L-Tyrosine [extracellular] ⇌ L-Tyrosine [periplasmic]

200. 1.0L-Tyrosine(perip)=>1.0L-Tyrosine(cytop)
   L-Tyrosine [periplasmic] → L-Tyrosine [cytoplasmic]
   Genes: B9J09_RS03640

201. 1.0L-Tyrosine(perip)+1.0H+(perip)=>1.0H+(cytop)+1.0L-Tyrosine(cytop)
   H+ [periplasmic] + L-Tyrosine [periplasmic] → H+ [cytoplasmic] + L-Tyrosine [cytoplasmic]
   Genes: B9J09_RS03875 or B9J09_RS03880 or B9J09_RS01795

202. 1.0S-Adenosyl-L-methionine(perip)+1.0H+(perip)=>1.0S-Adenosyl-L-methionine(cytop)+1.0H+(cytop)
   S-Adenosyl-L-methionine [periplasmic] + H+ [periplasmic] → S-Adenosyl-L-methionine [cytoplasmic] + H+ [cytoplasmic]
   Genes: B9J09_RS03875 or B9J09_RS03880 or B9J09_RS01795

203. Acetate(extr)<=>Acetate(perip)
   Acetate [extracellular] ⇌ Acetate [periplasmic]

204. 1.0Acetate(perip)+1.0H+(perip)<=>1.0H+(cytop)+1.0Acetate(cytop)
   Acetate [periplasmic] + H+ [periplasmic] ⇌ Acetate [cytoplasmic] + H+ [cytoplasmic]
   Genes: B9J09_RS03680

205. 1.0D-Phenylalanine(perip)+1.0H+(perip)=>1.0D-Phenylalanine(cytop)+1.0H+(cytop)
   H+ [periplasmic] + D-Phenylalanine [periplasmic] → D-Phenylalanine [cytoplasmic] + H+ [cytoplasmic]
   Genes: B9J09_RS03875 or B9J09_RS03880 or B9J09_RS01795

206. 1.0KDO2-lipidIVA(cytop)=>1.0KDO2-lipidIVA(perip)
   KDO2-lipid IVA [cytoplasmic] → KDO2-lipid IVA [periplasmic]
   Genes: B9J09_RS10310

207. 1.0KDO2-lipidA(cytop)=>1.0KDO2-lipidA(perip)
   KDO2-lipid A [cytoplasmic] → KDO2-lipid A [periplasmic]
   Genes: B9J09_RS10310

208. D-Glucose(extr)<=>D-Glucose(perip)
   D-Glucose [extracellular] ⇌ D-Glucose [periplasmic]

209. 1.0D-Glucose(perip)<=>1.0D-Glucose(cytop)
   D-Glucose [periplasmic] ⇌ D-Glucose [cytoplasmic]
   Genes: B9J09_RS03580

210. 1.0D-Glucose(perip)=>1.0D-Glucose(cytop)
   D-Glucose [periplasmic] → D-Glucose [cytoplasmic]
   Genes: B9J09_RS06780 or B9J09_RS07515

211. L-Cysteine(extr)<=>L-Cysteine(perip)
   L-Cysteine [extracellular] ⇌ L-Cysteine [periplasmic]

212. 1.0L-Cysteine(perip)=>1.0L-Cysteine(cytop)
   L-Cysteine [periplasmic] → L-Cysteine [cytoplasmic]
   Genes: B9J09_RS03640

213. 1.0L-Cysteine(perip)+1.0H+(perip)=>1.0L-Cysteine(cytop)+1.0H+(cytop)
   L-Cysteine [periplasmic] + H+ [periplasmic] → L-Cysteine [cytoplasmic] + H+ [cytoplasmic]
   Genes: B9J09_RS03875 or B9J09_RS03880 or B9J09_RS01795

214. 1.0Orthophosphate(cytop)<=>1.0Orthophosphate(perip)
   Orthophosphate [cytoplasmic] ⇌ Orthophosphate [periplasmic]
   Genes: B9J09_RS03305

215. 1.0L-Selenocysteine(perip)+1.0H+(perip)=>1.0L-Selenocysteine(cytop)+1.0H+(cytop)
   L-Selenocysteine [periplasmic] + H+ [periplasmic] → L-Selenocysteine [cytoplasmic] + H+ [cytoplasmic]
   Genes: B9J09_RS03875 or B9J09_RS03880 or B9J09_RS01795

216. 1.0H2O(cytop)+1.0KDO2-lipidA(cytop)+1.0ATP(cytop)=>1.0KDO2-lipidA(perip)+1.0ADP(cytop)+1.0Orthophosphate(cytop)
   ATP [cytoplasmic] + H2O [cytoplasmic] + KDO2-lipid A [cytoplasmic] → ADP [cytoplasmic] + Orthophosphate [cytoplasmic] + KDO2-lipid A [periplasmic]
   Genes: B9J09_RS09250 or B9J09_RS11025

217. Ammonia(perip)<=>Ammonia(cytop)
   Ammonia [periplasmic] ⇌ Ammonia [cytoplasmic]

218. D-Fructose(extr)<=>D-Fructose(perip)
   D-Fructose [extracellular] ⇌ D-Fructose [periplasmic]

219. 1.0D-Fructose(perip)<=>1.0D-Fructose(cytop)
   D-Fructose [periplasmic] ⇌ D-Fructose [cytoplasmic]
   Genes: B9J09_RS03580

220. 1.0L-Aspartate4-semialdehyde(perip)+1.0H+(perip)=>1.0H+(cytop)+1.0L-Aspartate4-semialdehyde(cytop)
   H+ [periplasmic] + L-Aspartate 4-semialdehyde [periplasmic] → L-Aspartate 4-semialdehyde [cytoplasmic] + H+ [cytoplasmic]
   Genes: B9J09_RS03875 or B9J09_RS03880 or B9J09_RS01795

221. L-Histidine(extr)<=>L-Histidine(perip)
   L-Histidine [extracellular] ⇌ L-Histidine [periplasmic]

222. 1.0L-Histidine(perip)+1.0H+(perip)=>1.0L-Histidine(cytop)+1.0H+(cytop)
   H+ [periplasmic] + L-Histidine [periplasmic] → L-Histidine [cytoplasmic] + H+ [cytoplasmic]
   Genes: B9J09_RS03875 or B9J09_RS03880 or B9J09_RS01795

223. 1.0H2O(cytop)+1.0L-Histidine(perip)+1.0ATP(cytop)=>1.0L-Histidine(cytop)+1.0ADP(cytop)+1.0Orthophosphate(cytop)
   ATP [cytoplasmic] + H2O [cytoplasmic] + L-Histidine [periplasmic] → L-Histidine [cytoplasmic] + ADP [cytoplasmic] + Orthophosphate [cytoplasmic]
   Genes: B9J09_RS10145 and B9J09_RS10150 and B9J09_RS10140

224. 1.0L-Histidine(perip)=>1.0L-Histidine(cytop)
   L-Histidine [periplasmic] → L-Histidine [cytoplasmic]
   Genes: B9J09_RS03640

225. 1.0N-Acetyl-D-galactosamine(perip)=>1.0N-Acetyl-D-galactosamine(cytop)
   N-Acetyl-D-galactosamine [periplasmic] → N-Acetyl-D-galactosamine [cytoplasmic]
   Genes: B9J09_RS07515

226. 1.0N-Acetyl-D-galactosamine(cytop)<=>1.0N-Acetyl-D-galactosamine(perip)
   N-Acetyl-D-galactosamine [cytoplasmic] ⇌ N-Acetyl-D-galactosamine [periplasmic]
   Genes: B9J09_RS03580

227. 1.0Hydrochloricacid(perip)+1.0H+(perip)=>1.0Hydrochloricacid(cytop)+1.0H+(cytop)
   H+ [periplasmic] + Hydrochloric acid [periplasmic] → Hydrochloric acid [cytoplasmic] + H+ [cytoplasmic]
   Genes: B9J09_RS10540

228. 1.0Hydrochloricacid(cytop)=>1.0Hydrochloricacid(perip)
   Hydrochloric acid [cytoplasmic] → Hydrochloric acid [periplasmic]
   Genes: B9J09_RS08380

229. 1.0Hydrochloricacid(cytop)<=>1.0Hydrochloricacid(perip)
   Hydrochloric acid [cytoplasmic] ⇌ Hydrochloric acid [periplasmic]
   Genes: B9J09_RS03305

230. 1.0H2O(cytop)+1.0gamma-L-Glutamyl-L-cysteine(cytop)+1.0ATP(cytop)=>1.0gamma-L-Glutamyl-L-cysteine(perip)+1.0ADP(cytop)+1.0Orthophosphate(cytop)
   gamma-L-Glutamyl-L-cysteine [cytoplasmic] + ATP [cytoplasmic] + H2O [cytoplasmic] → gamma-L-Glutamyl-L-cysteine [periplasmic] + ADP [cytoplasmic] + Orthophosphate [cytoplasmic]
   Genes: B9J09_RS09250 or B9J09_RS11025

231. 1.0H2O(cytop)+1.0gamma-L-Glutamyl-L-cysteine(perip)+1.0ATP(cytop)=>1.0gamma-L-Glutamyl-L-cysteine(cytop)+1.0ADP(cytop)+1.0Orthophosphate(cytop)
   gamma-L-Glutamyl-L-cysteine [periplasmic] + ATP [cytoplasmic] + H2O [cytoplasmic] → ADP [cytoplasmic] + gamma-L-Glutamyl-L-cysteine [cytoplasmic] + Orthophosphate [cytoplasmic]
   Genes: B9J09_RS09250 or B9J09_RS11025

232. 1.0H2O(cytop)+1.0ATP(cytop)+1.0D-Alanyl-D-alanine(cytop)=>1.0ADP(cytop)+1.0Orthophosphate(cytop)+1.0D-Alanyl-D-alanine(perip)
   ATP [cytoplasmic] + H2O [cytoplasmic] + D-Alanyl-D-alanine [cytoplasmic] → D-Alanyl-D-alanine [periplasmic] + ADP [cytoplasmic] + Orthophosphate [cytoplasmic]
   Genes: B9J09_RS09250 or B9J09_RS11025

233. 1.0H2O(cytop)+1.0ATP(cytop)+1.0D-Alanyl-D-alanine(perip)=>1.0ADP(cytop)+1.0Orthophosphate(cytop)+1.0D-Alanyl-D-alanine(cytop)
   D-Alanyl-D-alanine [periplasmic] + ATP [cytoplasmic] + H2O [cytoplasmic] → ADP [cytoplasmic] + Orthophosphate [cytoplasmic] + D-Alanyl-D-alanine [cytoplasmic]
   Genes: B9J09_RS09250 or B9J09_RS11025

234. 1.0Triphosphate(cytop)<=>1.0Triphosphate(perip)
   Triphosphate [cytoplasmic] ⇌ Triphosphate [periplasmic]
   Genes: B9J09_RS03305

235. 1.0Triphosphate(perip)+1.0H+(perip)=>1.0Triphosphate(cytop)+1.0H+(cytop)
   Triphosphate [periplasmic] + H+ [periplasmic] → Triphosphate [cytoplasmic] + H+ [cytoplasmic]
   Genes: B9J09_RS10540

236. 1.0Triphosphate(cytop)=>1.0Triphosphate(perip)
   Triphosphate [cytoplasmic] → Triphosphate [periplasmic]
   Genes: B9J09_RS08380

237. 1.0H2O(cytop)+1.0N-Acetylaspartylglutamate(cytop)+1.0ATP(cytop)=>1.0N-Acetylaspartylglutamate(perip)+1.0ADP(cytop)+1.0Orthophosphate(cytop)
   N-Acetylaspartylglutamate [cytoplasmic] + ATP [cytoplasmic] + H2O [cytoplasmic] → ADP [cytoplasmic] + N-Acetylaspartylglutamate [periplasmic] + Orthophosphate [cytoplasmic]
   Genes: B9J09_RS09250 or B9J09_RS11025

238. 1.0H2O(cytop)+1.0N-Acetylaspartylglutamate(perip)+1.0ATP(cytop)=>1.0N-Acetylaspartylglutamate(cytop)+1.0ADP(cytop)+1.0Orthophosphate(cytop)
   N-Acetylaspartylglutamate [periplasmic] + ATP [cytoplasmic] + H2O [cytoplasmic] → ADP [cytoplasmic] + N-Acetylaspartylglutamate [cytoplasmic] + Orthophosphate [cytoplasmic]
   Genes: B9J09_RS09250 or B9J09_RS11025

239. 1.0O2.-(perip)+1.0H+(perip)=>1.0H+(cytop)+1.0O2.-(cytop)
   H+ [periplasmic] + O2.- [periplasmic] → O2.- [cytoplasmic] + H+ [cytoplasmic]
   Genes: B9J09_RS10540

240. 1.0O2.-(cytop)=>1.0O2.-(perip)
   O2.- [cytoplasmic] → O2.- [periplasmic]
   Genes: B9J09_RS08380

241. 1.0O2.-(cytop)<=>1.0O2.-(perip)
   O2.- [cytoplasmic] ⇌ O2.- [periplasmic]
   Genes: B9J09_RS03305

242. 1.0H2O(cytop)+1.0Cys-Gly(cytop)+1.0ATP(cytop)=>1.0Cys-Gly(perip)+1.0ADP(cytop)+1.0Orthophosphate(cytop)
   Cys-Gly [cytoplasmic] + ATP [cytoplasmic] + H2O [cytoplasmic] → Cys-Gly [periplasmic] + ADP [cytoplasmic] + Orthophosphate [cytoplasmic]
   Genes: B9J09_RS09250 or B9J09_RS11025

243. 1.0H2O(cytop)+1.0ATP(cytop)+1.0Cys-Gly(perip)=>1.0Cys-Gly(cytop)+1.0ADP(cytop)+1.0Orthophosphate(cytop)
   Cys-Gly [periplasmic] + ATP [cytoplasmic] + H2O [cytoplasmic] → ADP [cytoplasmic] + Cys-Gly [cytoplasmic] + Orthophosphate [cytoplasmic]
   Genes: B9J09_RS09250 or B9J09_RS11025